MNXR104967: Thiosulfate transport via sodium symport

Reaction: thiosulfate (MNXM1094289) [side 1] + 3 Na(+) (MNXM27) [side 1] = thiosulfate (MNXM1094289) [side 2] + 3 Na(+) (MNXM27) [side 2]
Mass and charge balanced. Transport between compartments.
Compounds:
- thiosulfate (MNXM1094289; chebi:33542), HO3S2, charge -1, SMILES [H]SS(=O)(=O)[O-]
- Na(+) (MNXM27; chebi:29101), Na, charge 1, SMILES [Na+]

The same reaction in each source database:
- BiGG TSULt4_3 (Thiosulfate transport via sodium symport): 3 Sodium [cytosol] + Thiosulfate [cytosol] = 3 Sodium [extracellular] + Thiosulfate [extracellular]
- Rhea 72323: thiosulfate(out) + 3 Na(+)(out) = thiosulfate(in) + 3 Na(+)(in)
- VMH TSULt4_3: 3 Sodium [extracellular] + thiosulfate(2-) [extracellular] => 3 Sodium [cytosol] + thiosulfate(2-) [cytosol]
